Pathway figure: Schematic summary of the potential molecular mechanism of growth repression caused by kinesin family member 14 (KIF14) knockdown
Paper: Silencing of KIF14 interferes with cell cycle progression and cytokinesis by blocking the p27Kip1 ubiquitination pathway in hepatocellular carcinoma. Haidong Xu, et al. Exp Mol Med. 2014 May;46(5):e97. PMC4044675, Figure 6
Candidate Homo sapiens genes, from OCR of the figure and alias matching: KIF14, KITLG, SKP2, CKS1B

Caption: Schematic summary of the potential molecular mechanism of growth repression caused by kinesin family member 14 (KIF14) knockdown. KIF14 knockdown downregulates the expression of Skp2 and Cks1, which inhibits the proteasome-dependent p27Kip1 ubiquitination pathway, leading to its accumulation. The increase in p27kip1 inhibits the expression of cyclins, including E1, D1 and B1, which leads to the suppression of cell cycle progression, resulting in the suppression of hepatocellular carcinoma tumorigenicity. Downregulated Skp2 and Cks1 may also influence cytokinesis failure.
